Regulon: YdfD/YisV regulon
Species: Bacillus halodurans C-125
Database: RegPrecise 3
Biological process: Metabolite transport
Regulator family: GntR/MocR
Regulator locus tag: BH0432
Regulog: YdfD/YisV - Bacillales
Regulator type: Transcription factor
Regulation mode: repressor (activator)
Size: 2 genes in 2 operons
Method: comparative genomics reconstruction; positions are relative to the first gene's start codon

Regulated operons:
- yisV. Site: TCATCCAGTTCGCCTAGCTTGAGGCCAACCA at -56 (score -0.9). Genes: yisV (BH0432): Transcriptional regulator, GntR (GabR/MocR) family.
- yisU. Site: TGGTTGGCCTCAAGCTAGGCGAACTGGATGA at -90 (score 5.8). Genes: yisU (BH0431): Hypothetical efflux transporter, LysE family.
